Propanoate metabolism

68 reactions in ModelSEED biochemistry, ordered through shared intermediates.

1. malonyl-CoA carboxy-lyase (acetyl-CoA-forming) (rxn00174): H+ + Malonyl-CoA => CO2 + Acetyl-CoA. EC 4.1.1.9
2. Acetyl-CoA:acetyl-CoA C-acetyltransferase (rxn00178): 2 Acetyl-CoA <=> CoA + Acetoacetyl-CoA. EC 2.3.1.9; dG'0 5.7 +/- 0.6 kcal/mol (openTECR)
3. Acetoacetyl-CoA:acetate CoA-transferase (rxn00990): Acetate + Acetoacetyl-CoA <=> Acetyl-CoA + Acetoacetate. EC 2.8.3.-, 2.8.3.8; dG'0 -1.2 +/- 0.0 kcal/mol (openTECR)
4. Acetyl-CoA:carbon-dioxide ligase (ADP-forming) (rxn00533): ATP + Acetyl-CoA + H2CO3 <=> ADP + Phosphate + H+ + Malonyl-CoA. EC 6.4.1.2; dG'0 -2.0 +/- 0.4 kcal/mol (eQuilibrator)
5. Succinate:CoA ligase (ADP-forming) (rxn00285): ATP + CoA + Succinate <=> ADP + Phosphate + Succinyl-CoA. EC 6.2.1.5; dG'0 0.8 +/- 0.0 kcal/mol (openTECR)
6. Succinate:CoA ligase (GDP-forming) (rxn00306): CoA + Succinate + GTP <=> Phosphate + GDP + Succinyl-CoA. EC 6.2.1.4; dG'0 0.2 +/- 0.2 kcal/mol (openTECR)
7. (R)-Methylmalonyl-CoA CoA-carbonylmutase (rxn00602): L-methylmalonyl-CoA <=> Succinyl-CoA. EC 5.4.99.2; dG'0 -1.8 +/- 0.1 kcal/mol (openTECR)
8. (2S,3R)-3-hydroxybutane-1,2,3-tricarboxylate pyruvate-lyase (succinate-forming) (rxn00289): Methylisocitrate <=> Pyruvate + Succinate. EC 4.1.3.30; dG'0 5.0 +/- 1.3 kcal/mol (Group contribution)
9. Malonyl-CoA:pyruvate carboxytransferase (rxn00258): Pyruvate + Malonyl-CoA <=> Acetyl-CoA + Oxaloacetate. EC 2.1.3.1; dG'0 -1.2 +/- 0.4 kcal/mol (eQuilibrator)
10. Acetyl-CoA:malonate CoA-transferase (rxn00534): Acetyl-CoA + Malonate <=> Acetate + Malonyl-CoA. EC 2.8.3.3; dG'0 -1.8 +/- 0.4 kcal/mol (eQuilibrator)
11. Acetyl-CoA:propanoate CoA-transferase (rxn00677): Acetyl-CoA + Propionate <=> Acetate + Propionyl-CoA. EC 2.8.3.1; dG'0 1.8 +/- 2.1 kcal/mol (dGPredictor)
12. propanoyl-CoA:phosphate propanoyltransferase (rxn00670): Phosphate + Propionyl-CoA <=> CoA + Propionyl phosphate. EC 2.3.1.-, 2.3.1.222, 2.3.1.8
13. ATP:propanoate phosphotransferase (rxn00985): ATP + Propionate <=> ADP + Propionyl phosphate. EC 2.7.2.1, 2.7.2.15; dG'0 8.2 +/- 0.7 kcal/mol (eQuilibrator)
14. Propionyladenylate:CoA propionyltransferase (rxn00675): CoA + Propionyladenylate => AMP + H+ + Propionyl-CoA. EC 6.2.1.1, 6.2.1.17
15. Propanoyl-CoA:carbon-dioxide ligase (ADP-forming) (rxn01355): ATP + Propionyl-CoA + H2CO3 <=> ADP + Phosphate + H+ + D-methylmalonyl-CoA. EC 6.4.1.3; dG'0 1.0 +/- 2.8 kcal/mol (openTECR)
16. (S)-methylmalonyl-CoA carboxy-lyase (propanoyl-CoA-forming) (rxn00672): H+ + D-methylmalonyl-CoA => CO2 + Propionyl-CoA. EC 4.1.1.41, 4.1.1.94, 7.2.4.3
17. Propanoyl-CoA:(acceptor) 2,3-oxidoreductase (rxn06691): Propionyl-CoA + Electron-transferring flavoprotein <=> Acrylyl-CoA + Reduced electron-transferring flavoprotein. EC 1.3.99.3
18. Lactoyl-CoA hydro-lyase (rxn02123): Lactoyl-CoA <=> H2O + Acrylyl-CoA. EC 4.2.1.54; dG'0 1.2 +/- 0.5 kcal/mol (eQuilibrator)
19. 3-Hydroxypropionyl-CoA hydro-lyase (rxn02181): 3-Hydroxypropanoyl-CoA <=> H2O + Acrylyl-CoA. EC 4.2.1.116, 4.2.1.17; dG'0 0.7 +/- 0.5 kcal/mol (eQuilibrator)
20. beta-alanyl-CoA ammonia-lyase (acryloyl-CoA-forming) (rxn02182): beta-Alanyl-CoA <=> NH3 + Acrylyl-CoA. EC 4.3.1.6; dG'0 2.6 +/- 0.6 kcal/mol (eQuilibrator)
21. propanoyl-CoA:oxaloacetate C-propanoyltransferase (thioester-hydrolysing, 1-carboxyethyl-forming) (rxn00679): CoA + H+ + 2-Methylcitrate <=> H2O + Oxaloacetate + Propionyl-CoA. EC 2.3.3.5, 4.1.3.31
22. (S)-Methylmalonate semialdehyde:NAD+ oxidoreductase (CoA-propanoylating) (rxn15094): NAD + CoA + (S)-Methylmalonate semialdehyde <=> NADH + CO2 + Propionyl-CoA. EC 1.2.1.27
23. Propanoate:CoA ligase (ADP-forming) (rxn00669): ATP + CoA + Propionate <=> ADP + Phosphate + Propionyl-CoA. EC 6.2.1.13; dG'0 2.9 +/- 2.1 kcal/mol (dGPredictor)
24. (S)-2-Methyl-3-oxopropanoyl-CoA:pyruvate carboxyltransferase (rxn00678): Pyruvate + D-methylmalonyl-CoA <=> Oxaloacetate + Propionyl-CoA. EC 2.1.3.1; dG'0 0.4 +/- 0.0 kcal/mol (openTECR)
25. lactoyl-CoA:propanoate CoA-transferase (rxn01056): Propionate + Lactoyl-CoA <=> Propionyl-CoA + L-Lactate. EC 2.8.3.-, 2.8.3.1
26. propanoyl-CoA:formate C-propanoyltransferase (rxn04794): CoA + 2-Oxobutyrate <=> Formate + Propionyl-CoA. EC 2.3.1.-, 2.3.1.54
27. propanal:NAD+ oxidoreductase (CoA-acylating) (rxn09944): NAD + CoA + Propanal <=> NADH + H+ + Propionyl-CoA. EC 1.2.1.-, 1.2.1.87
28. 1-aminocyclopropane-1-carboxylate aminohydrolase (isomerizing) (rxn00738): H2O + 1-Aminocyclopropane-1-carboxylate <=> NH3 + 2-Oxobutyrate. EC 3.5.99.7, 4.1.99.4-
29. 2-oxobutanoate:oxygen 2-oxidoreductase (phosphorylating) (rxn12823): O2 + Phosphate + 2-Oxobutyrate => H2O + CO2 + Propionyl phosphate. EC 1.2.3.-; dG'0 -79.9 +/- 1.3 kcal/mol (Group contribution)
30. 2-Hydroxybutyrate:NAD+ oxidoreductase (rxn00741): NAD + 2-Hydroxybutyrate <=> NADH + H+ + 2-Oxobutyrate. EC 1.1.1.27; dG'0 3.4 +/- 0.8 kcal/mol (openTECR)
31. 2-oxobutanoate:ferredoxin 2-oxidoreductase (CoA-propanoylating) (rxn14178): CoA + 2-Oxobutyrate + 2 Oxidizedferredoxin <=> CO2 + H+ + Propionyl-CoA + 2 Reducedferredoxin. EC 1.2.7.1, 1.2.7.2
32. glycerone-phosphate phosphate-lyase (methylglyoxal-forming) (rxn00748): Glycerone-phosphate => Phosphate + 2-Oxopropanal. EC 4.2.3.3; dG'0 -12.1 +/- 0.5 kcal/mol (eQuilibrator)
33. R02528 (rxn01832): NADPH + H+ + 2-Oxopropanal <=> NADP + Acetol. EC 1.1.1.-; dG'0 -6.5 +/- 0.5 kcal/mol (eQuilibrator)
34. propane-1,2-diol:NAD+ 2-oxidoreductase (rxn40452): NAD + 1,2-Propanediol <=> NADH + H+ + Acetol. dG'0 7.0 +/- 0.5 kcal/mol (eQuilibrator)
35. RXN0-5213.c (rxn26144): NADH + H+ + 2-Oxopropanal <=> NAD + Acetol. EC 1.1.1.-; dG'0 -6.5 +/- 0.5 kcal/mol (eQuilibrator)
36. ATP:propanoate adenylyltransferase (rxn00986): PPi + Propionyladenylate => ATP + H+ + Propionate. EC 6.2.1.1, 6.2.1.17
37. Propane-1,2-diol:NAD+ oxidoreductase (rxn01615): NAD + 1,2-Propanediol <=> NADH + H+ + L-Lactaldehyde. EC 1.1.1.77; dG'0 9.0 +/- 0.4 kcal/mol (eQuilibrator)
38. (S)-Lactaldehyde:NADP+ oxidoreductase (rxn01618): NADP + L-Lactaldehyde <=> NADPH + H+ + 2-Oxopropanal. EC 1.1.1.283, 1.2.1.49; dG'0 4.6 +/- 0.6 kcal/mol (eQuilibrator)
39. Lactaldehyde:NAD+ 1-oxidoreductase (rxn15341): NAD + L-Lactaldehyde <=> NADH + H+ + 2-Oxopropanal. EC 1.1.1.21; dG'0 4.6 +/- 0.6 kcal/mol (eQuilibrator)
40. propane-1,2-diol hydro-lyase (rxn01709): 1,2-Propanediol => H2O + Propanal. EC 4.2.1.28; dG'0 -9.2 +/- 0.8 kcal/mol (Group contribution)
41. Propane-1,3-diol:NAD+ 1-oxidoreductase (rxn01710): NADH + H+ + Propanal <=> NAD + Optal. EC 1.1.1.1, 1.1.1.202
42. 3-Oxopropanoate:NAD+ oxidoreductase (decarboxylating, CoA-acetylating) (rxn02424): NAD + CoA + 3-Oxo-2-methylpropanoate <=> NADH + H+ + L-methylmalonyl-CoA. EC 1.2.1.18
43. Methylmalonyl-CoA epimerase (rxn01996): L-methylmalonyl-CoA <=> D-methylmalonyl-CoA. EC 5.1.99.1; dG'0 -0.0 +/- 0.0 kcal/mol (openTECR)
44. (S)-Methylmalonyl-CoA hydrolase (rxn01995): H2O + D-methylmalonyl-CoA => CoA + H+ + Methylmalonate. EC 3.1.2.17
45. R03872 (rxn02731): 3-Oxo-2-methylpropanoate => Methylmalonate. dG'0 -52.7 +/- 0.8 kcal/mol (Group contribution)
46. 2-Hydroxybutane-1,2,3-tricarboxylate hydro-lyase (rxn03060): 2-Methylcitrate <=> H2O + cis-2-Methylaconitate. EC 4.2.1.79; dG'0 0.8 +/- 0.7 kcal/mol (eQuilibrator)
47. (2S,3R)-3-Hydroxybutane-1,2,3-tricarboxylate hydro-lyase (rxn03061): Methylisocitrate <=> H2O + cis-2-Methylaconitate. EC 4.2.1.99; dG'0 0.8 +/- 0.7 kcal/mol (eQuilibrator)
48. 3-hydroxypropionyl-CoA:NADP+ oxidoreductase (rxn03368): NADPH + H+ + 3-Oxopropionyl-CoA <=> NADP + 3-Hydroxypropanoyl-CoA. EC 1.1.1.-; dG'0 -6.9 +/- 0.3 kcal/mol (eQuilibrator)
49. R03158 (rxn02261): H2O + 3-Hydroxypropanoyl-CoA => CoA + H+ + Hydracrylic acid. EC 3.1.2.4
50. 3-hydroxypropanoate:NAD+ oxidoreductase (rxn01174): NAD + Hydracrylic acid <=> NADH + H+ + 3-Oxopropanoate. EC 1.1.1.59; dG'0 2.8 +/- 0.0 kcal/mol (openTECR)
51. 3-Oxopropanoate:NAD+ oxidoreductase (decarboxylating, CoA-acetylating) (rxn00501): NAD + CoA + 3-Oxopropanoate <=> NADH + CO2 + Acetyl-CoA. EC 1.2.1.18, 1.2.1.27
52. 3-Oxopropanoate:NADP+ oxidoreductase (decarboxylating, CoA-acetylating) (rxn00502): NADP + CoA + 3-Oxopropanoate <=> NADPH + CO2 + Acetyl-CoA. EC 1.2.1.18
53. 3-oxopropionyl-CoA:NAD+ oxidoreductase (rxn14318): H2O + NADP + 3-Oxopropionyl-CoA => NADPH + 2 H+ + Malonyl-CoA. dG'0 -10.5 +/- 0.4 kcal/mol (eQuilibrator)
54. propane-1,2-diol hydro-lyase (rxn15324): (R)-1,2-Propanediol => H2O + Propanal. EC 4.2.1.28; dG'0 -9.2 +/- 0.8 kcal/mol (Group contribution)
55. propane-1,2-diol hydro-lyase (rxn15325): (S)-Propane-1,2-diol => H2O + Propanal. EC 4.2.1.28; dG'0 -9.2 +/- 0.8 kcal/mol (Group contribution)
56. 3-Oxopropanoate:NAD+ oxidoreductase (decarboxylating, CoA-acetylating) (rxn39396): NAD + CoA + (S)-Methylmalonate semialdehyde <=> NADH + H+ + L-methylmalonyl-CoA
57. unnamed reaction (rxn39431): (S)-Methylmalonate semialdehyde => Methylmalonate. dG'0 -52.7 +/- 0.8 kcal/mol (Group contribution)
58. propane,NADH:oxygen oxidoreductase (rxn40441): NADH + O2 + H+ + Propane => H2O + NAD + 2-Propanol. EC 1.14.13.227
59. propan-2-ol:NAD+ oxidoreductase (rxn40442): NAD + 2-Propanol <=> NADH + H+ + Acetone. EC 1.1.1.M22; dG'0 0.8 +/- 0.7 kcal/mol (openTECR)
60. Propan-2-ol:NADP+ oxidoreductase (rxn01130): NADPH + H+ + Acetone <=> NADP + 2-Propanol. EC 1.1.1.80; dG'0 -1.8 +/- 1.0 kcal/mol (openTECR)
61. 3-oxopropanoate:NADP+ oxidoreductase (CoA-malonylating) (rxn00532): NADP + CoA + 3-Oxopropanoate <=> NADPH + H+ + Malonyl-CoA. EC 1.2.1.-, 1.2.1.18, 1.2.1.75
62. L-Alanine:3-oxopropanoate aminotransferase (rxn00656): L-Alanine + 3-Oxopropanoate <=> Pyruvate + beta-Alanine. EC 2.6.1.18; dG'0 1.0 +/- 0.0 kcal/mol (openTECR)
63. beta-alanine:2-oxoglutarate aminotransferase (rxn00657): 2-Oxoglutarate + beta-Alanine <=> L-Glutamate + 3-Oxopropanoate. EC 2.6.1.19, 2.6.1.55; dG'0 -1.9 +/- 2.1 kcal/mol (dGPredictor)
64. 3-Oxopropanoate hydro-lyase (rxn01177): 3-Oxopropanoate => H2O + Propynoate. EC 4.2.1.27
65. Acetoacetate carboxy-lyase (acetone-forming) (rxn00995): H+ + Acetoacetate => CO2 + Acetone. EC 4.1.1.4; dG'0 -7.8 +/- 1.1 kcal/mol (Group contribution)
66. acetone,NADPH:oxygen oxidoreductase (rxn40443): NADPH + O2 + H+ + Acetone => H2O + NADP + Devoton. EC 1.14.13.226
67. methyl-acetate acetylhydrolase (rxn40444): H2O + Devoton => Acetate + H+ + Methanol. EC 3.1.1.M3
68. beta-alanine CoA-transferase (rxn14349): beta-Alanine => beta-Alanyl-CoA. EC 2.8.3.-